Pathway figure: Kinases implicated in PD
Paper: Targeting of kinases to treat neurodegenerative diseases. Tara Shomali, et al. Pharmacol Rev. 2026 May;78(3). PMC13197926, F3
Possible Homo sapiens genes, matched automatically to the figure's text: CDK5, SIRT2, RAB35, RAB10, LRRK2, PINK1

Caption: Schematic of kinases implicated in PD. Schematic overview of kinase-regulated pathways implicated in PD. For clarity, only key kinases, downstream effectors, and cellular processes are shown. Arrows indicate regulatory relationships, including direct phosphorylation events and indirect modulation of protein function or trafficking. Signaling pathways converge on central PD–related areas of current research, including α-synuclein, mitochondrial homeostasis, lysosomal function, microtubule dynamics, and vesicular trafficking, highlighting extensive crosstalk between kinase signaling and neurodegenerative processes
